Transcriptomic Changes and the Roles of Cannabinoid Receptors and PPARG in Developmental Toxicities Following Exposure to Δ9-Tetrahydrocannabinol and Cannabidiol
Transcriptomic Changes and the Roles of Cannabinoid Receptors and PPARγ in Developmental Toxicities Following Exposure to Δ9-Tetrahydrocannabinol and Cannabidiol. Zacharias Pandelides, et al. Toxicol Sci. 2021 Jul;182(1):44-59. PMC8285010, F1

Δ9-Tetrahydrocannabinol (THC) and cannabidiol (CBD) altered PPARα,γ associated pathways. PPARs are known to dimerize with RXR and their roles in metabolism are well established. Significant upregulation (FDR ≤ 0.05) of genes within this KEGG signaling pathway are highlighted in gradients of blue (THC), green (CBD), or both blue and green (both THC and CBD). Note that 1 gene in the data (FABP, logFC = −0.61, yellow) set was significantly downregulated for CBD.

Candidate Homo sapiens genes, from OCR of the figure and alias matching: PPARA, HMGCS2, APOA1, ME1, CYP7A1, CYP8B1, LPL, OLR1, PLTP, UCP1, ILK, UBC, MMP1, PDK1, AQP7
